Organisms with evidence: symbiont bacterium of Paederus fuscipes
Source: MetaCyc

Steps:
1. malonyl-CoA + a holo [PedD acyl-carrier protein] => coenzyme A + a malonyl-[PedD acyl-carrier protein] (EC 2.3.1.39)
   enzyme: [acyl-carrier-protein] S-malonyltransferase [symbiont bacterium of Paederus fuscipes], encoded by pedD (Q6VT97)
2. acetyl-CoA + 2 malonyl-[PedD acyl-carrier protein] + a holo [PedI polyketide synthase] + S-adenosyl-L-methionine + NADPH + 2 H+ => (4S,5R)-5-hydroxy-4-methyl-3-oxohexanoyl-[PedI polyketide synthase] + coenzyme A + 2 holo [PedD acyl-carrier protein] + 2 CO2 + S-adenosyl-L-homocysteine + NADP+
   enzyme: PedI polyketide synthase [symbiont bacterium of Paederus fuscipes], encoded by pedI (Q6TAB6)
3. malonyl-CoA + a holo [PedN acyl-carrier protein] => coenzyme A + a malonyl[PedN acyl-carrier protein] (EC 2.3.1.39)
   enzyme: [acyl-carrier-protein] S-malonyltransferase [symbiont bacterium of Paederus fuscipes], encoded by pedD (Q6VT97)
4. a malonyl[PedN acyl-carrier protein] + H+ => an acetyl-[PedN acyl-carrier protein] + CO2 (EC 4.1.1.M15)
   enzyme: malonyl-[acp] decarboxylase [symbiont bacterium of Paederus fuscipes], encoded by pedM (Q5I690)
5. (4S,5R)-5-hydroxy-4-methyl-3-oxohexanoyl-[PedI polyketide synthase] + an acetyl-[PedN acyl-carrier protein] + H2O => 3-hydroxy-3-[(2S,3R)-3-hydroxybutan-2-yl]pentanedioyl-[PedI polyketide synthase] + a holo [PedD acyl-carrier protein] + H+
   enzyme: PedN:PedI acetyltransferase [symbiont bacterium of Paederus fuscipes], encoded by pedP (Q5I687)
   follows step 2
6. 3-hydroxy-3-[(2S,3R)-3-hydroxybutan-2-yl]pentanedioyl-[PedI polyketide synthase] => (2E)-3-[(2R,3R)-3-hydroxybutan-2-yl]pent-2-enedioyl-[PedI polyketide synthase] + H2O (EC 4.2.1.M29)
   enzyme: 3-hydroxy-3-[(2S,3R)-3-hydroxybutan-2-yl]pentanedioyl-[PKS] dehydratase [symbiont bacterium of Paederus fuscipes], encoded by pedL (Q5I691)
7. (2E)-3-[(2R,3R)-3-hydroxybutan-2-yl]pent-2-enedioyl-[PedI polyketide synthase] + H+ => (4R,5R)-5-hydroxy-4-methyl-3-methylidenehexanoyl-[PedI polyketide synthase] + CO2
   enzyme: PedI polyketide synthase [symbiont bacterium of Paederus fuscipes], encoded by pedI (Q6TAB6)
8. (4R,5R)-5-hydroxy-4-methyl-3-methylidenehexanoyl-[PedI polyketide synthase] + a malonyl-[PedD acyl-carrier protein] + H+ => a 2-[(2R,5R,6R)-2-hydroxy-5,6-dimethyl-4-methylideneoxan-2-yl]acetyl-[PedI polyketide synthase] + a holo [PedD acyl-carrier protein] + CO2 (EC 2.3.1.-)
   enzyme: PedI polyketide synthase [symbiont bacterium of Paederus fuscipes], encoded by pedI (Q6TAB6)
9. ATP + glycine + a 2-[(2R,5R,6R)-2-hydroxy-5,6-dimethyl-4-methylideneoxan-2-yl]acetyl-[PedI polyketide synthase] + a holo [PedF polyketide synthase] => a 2-{2-[(2R,5R,6R)-2-hydroxy-5,6-dimethyl-4-methylideneoxan-2-yl]acetamido}acetyl-[PedF polyketide synthase] + a holo [PedI polyketide synthase] + AMP + diphosphate + H+
   enzyme: PedF non-ribosomal peptide synthase/polyketide synthase [symbiont bacterium of Paederus fuscipes], encoded by pedF (Q6VT95)
10. 3 malonyl-[PedD acyl-carrier protein] + 2 S-adenosyl-L-methionine + a 2-{2-[(2R,5R,6R)-2-hydroxy-5,6-dimethyl-4-methylideneoxan-2-yl]acetamido}acetyl-[PedF polyketide synthase] + 3 NADPH + 4 H+ => a (2E,5R,7S)-5,7-dihydroxy-8-{2-[(2R,5R,6R)-2-hydroxy-5,6-dimethyl-4-methylideneoxan-2-yl]acetamido}-4,4-dimethyloct-2-enoyl-[PedF polyketide synthase] + 3 holo [PedD acyl-carrier protein] + 3 CO2 + 2 S-adenosyl-L-homocysteine + H2O + 3 NADP+
   enzyme: PedF non-ribosomal peptide synthase/polyketide synthase [symbiont bacterium of Paederus fuscipes], encoded by pedF (Q6VT95)
11. a malonyl-[PedD acyl-carrier protein] + a (2E,5R,7S)-5,7-dihydroxy-8-{2-[(2R,5R,6R)-2-hydroxy-5,6-dimethyl-4-methylideneoxan-2-yl]acetamido}-4,4-dimethyloct-2-enoyl-[PedF polyketide synthase] + NADPH + 2 H+ => a (3S)-3-hydroxy-4-[(4R,6S)-4-hydroxy-6-({2-[(2R,5R,6R)-2-hydroxy-5,6-dimethyl-4-methylideneoxan-2-yl]acetamido}methyl)-3,3-dimethyloxan-2-yl]butanoyl-[PedF polyketide synthase] + a holo [PedD acyl-carrier protein] + CO2 + NADP+
   enzyme: PedF non-ribosomal peptide synthase/polyketide synthase [symbiont bacterium of Paederus fuscipes], encoded by pedF (Q6VT95)
12. a (3S)-3-hydroxy-4-[(4R,6S)-4-hydroxy-6-({2-[(2R,5R,6R)-2-hydroxy-5,6-dimethyl-4-methylideneoxan-2-yl]acetamido}methyl)-3,3-dimethyloxan-2-yl]butanoyl-[PedF polyketide synthase] + oxygen + NADPH + H+ => a holo [PedF polyketide synthase] + pederin precursor + CO2 + NADP+ (EC 1.14.13.-)
   enzyme: pederin precursor monooxygenase [symbiont bacterium of Paederus fuscipes], encoded by pedG (Q6VT94); cofactors: FAD
13. S-adenosyl-L-methionine + pseudopederin => S-adenosyl-L-homocysteine + pederin + H+
   no enzyme is linked to this step in the database
   follows step 14
14. pederin precursor => pseudopederin
   no enzyme is linked to this step in the database
   follows step 12

Genes (7): pedD, pedI, pedM, pedP, pedL, pedF, pedG

This is the pathway pederin biosynthesis

Identifier: PWY-8049
Pathway class: Polyketide Biosynthesis; Toxin Biosynthesis
Linked pathways: acetyl-CoA -> pyruvate decarboxylation to acetyl CoA I
Expected taxonomic range: Bacteria
